A drug group

## Class
- Antibacterial
- DG01710  beta-Lactam antibiotic
- DG01713  Penicillin skeleton group
- DG01480  Penicillin
- DG01779  beta-Lactamase resistant penicillin

This drug group is Cloxacillin.
KEGG drug group DG00541

## Members
- D07733  Cloxacillin (INN)
- D02231  Cloxacillin sodium (USP); Cloxacillin sodium hydrate (JP18)
- D03571  Cloxacillin benzathine (USP)

## Comment
- ATC code: J01CF02
